Calcineurin–mitochondrial (CaN–mitochondrial) connection
A Friend or Foe: Calcineurin across the Gamut of Neurological Disorders. Jackson Saraf, et al. ACS Cent Sci. 2018 Jul 25;4(7):805-819. PMC6062828, F4

Calcineurin–mitochondrial (CaN–mitochondrial) connection. (A) At abnormally high calcium (Ca2+) influx rates, such as during elevated glutamate signaling, calcineurin (CaN) becomes highly active and triggers the pathway of apoptosis by dephosphorylating the pro-apoptotic factor Bcl-2-associated death promoter (BAD) which translocates to the outer mitochondrial membrane (OMM) and dimerizes with the anti-apoptotic factors B-cell lymphphoma-2 (Bcl-2) and B-cell lymphoma-extra large (Bcl-xL). The event spurs another pro-apoptotic factor, Bcl-2-associated-X (BAX), to transition to the OMM and catalyze the formation of the mitochondrial permeability transition pore (mPTP). The sustained high Ca2+ load continues to maintain the opening of the mPTP, leading to the release of cytochrome c and formation of the apoptosome, culminating in the caspase cascade leading to apoptosis. (B) CaN has also shown to be involved in triggering mitochondrial fission by dephosphorylating the dynamin-related protein 1 (DRP1). DRP1 translocates to the OMM, forms puncta, and constricts the mitochondria with an oligomeric chain and splices the organelle similar to vesicular cleavage by dynamin. The fission of mitochondria is thought to come before the release of cytochrome c, leading to dysfunction and triggering apoptosis or necrosis based on the rate and severity of the event. Evidence has shown that mitochondrial fission is indicative of mitochondrial dysfunction, and the spherical mitochondrial debris void of cytochrome c implicates the occurrence of cell death pathways.

Automatic matches of the figure's words to Mus musculus gene names (unchecked): Bad, Bax, ba
